Acetaminophen (part 3 of 20)
Mus musculus, Comparative Toxicogenomics Database, MeSH D000082

- Nfe2l2 (PMID 17935745)
- Panx1 (PMID 27826632)
- Prkn (PMID 25752611)

Acetaminophen results in increased cleavage of protein:
- Casp12, Casp9 (PMID 14747384)
- Casp3, Dffa (PMID 14725611)
- Cast, Ppp3ca (PMID 35713544)
- Atf6 (PMID 31524377)
- Casp1 (PMID 19164858)
- Krt18 (PMID 19783637)

Acetaminophen affects the expression of protein:
- Ifng, Il1b, Pcna (PMID 27826632)
- Lama1, Slc16a1, Slc16a3 (PMID 39032760)
- Bdnf (PMID 24361869)
- Keap1 (PMID 29331651)
- S100a9 (PMID 12051698)

Acetaminophen results in increased transport of protein:
- Aifm1, Diablo, Endog (PMID 28123000)

Acetaminophen results in increased expression of protein modified form:
- Casp3 (PMID 35179299)
- Gsk3b (PMID 19679878)
- H2ax (PMID 29540258)

Acetaminophen results in decreased phosphorylation of protein:
- Eif2s1 (PMID 31524377)
- Prkaa1 (PMID 31697998)

Acetaminophen results in decreased expression of:
- Mir19b-1 (PMID 31077331)
- Slc22a12 (PMID 39889813)

Acetaminophen affects the transport of protein:
- Aifm1 (PMID 21241727)

Acetaminophen results in decreased secretion of protein:
- Alb (PMID 27161652)

Acetaminophen affects the phosphorylation of protein:
- Dnm1l (PMID 35713544)

Acetaminophen results in increased expression of:
- F2 (PMID 22507835)

Acetaminophen results in increased localization of protein:
- Nfe2l2 (PMID 18078705)

Acetaminophen results in increased oxidation of protein:
- Pdia4 (PMID 19931551)

Acetaminophen results in decreased expression of protein alternative form:
- Ptgs1 (PMID 16674937)

Acetaminophen metabolite binds to protein:
- Selenbp2 (PMID 1540179)

Acetaminophen results in increased degradation of protein:
- Sptan1 (PMID 16871587)

Acetaminophen results in decreased reduction of protein:
- Txn2 (PMID 25743375)

Interactions in context:
- AADAC protein affects the reaction [Acetaminophen results in increased expression of GPT protein] (PMID 39367970)
- AADAC protein affects the susceptibility to Acetaminophen (PMID 39367970)
- [AADAC protein affects the susceptibility to Acetaminophen] which affects the expression of HMOX1 mRNA (PMID 39367970)
- Deferoxamine affects the reaction [AADAC protein affects the reaction [Acetaminophen results in increased expression of GPT protein]] (PMID 39367970)
- Deferoxamine affects the reaction [[AADAC protein affects the susceptibility to Acetaminophen] which affects the expression of HMOX1 mRNA] (PMID 39367970)
- PANX1 gene mutant form inhibits the reaction [Acetaminophen results in decreased expression of AADAT mRNA] (PMID 29246445)
- [Clofibrate co-treated with Acetaminophen] affects the expression of AAK1 mRNA (PMID 17585979)
- PPARA affects the reaction [[Clofibrate co-treated with Acetaminophen] affects the expression of AAK1 mRNA] (PMID 17585979)
- [Clofibrate co-treated with Acetaminophen] affects the expression of AAMP mRNA (PMID 17585979)
- PPARA affects the reaction [[Clofibrate co-treated with Acetaminophen] affects the expression of AAMP mRNA] (PMID 17585979)
- [Acetaminophen co-treated with Sodium Chloride] results in decreased expression of ABCB11 mRNA (PMID 17934960)
- SLC10A1 protein promotes the reaction [Acetaminophen results in decreased expression of ABCB11 mRNA] (PMID 39947258)
- [Acetaminophen co-treated with Sodium Chloride] results in increased expression of ABCB1A mRNA (PMID 17934960)
- [Acetaminophen co-treated with Sodium Chloride] results in increased expression of ABCB1B mRNA (PMID 17934960)
- [Clofibrate co-treated with Acetaminophen] affects the expression of ABCB4 mRNA (PMID 17585979)
- PANX1 gene mutant form inhibits the reaction [Acetaminophen results in decreased expression of ABCB4 mRNA] (PMID 29246445)
- PPARA affects the reaction [[Clofibrate co-treated with Acetaminophen] affects the expression of ABCB4 mRNA] (PMID 17585979)
- SLC10A1 protein promotes the reaction [Acetaminophen results in decreased expression of ABCB4 mRNA] (PMID 39947258)
- [Clofibrate co-treated with Acetaminophen] affects the expression of ABCB7 mRNA (PMID 17585979)
- PPARA affects the reaction [[Clofibrate co-treated with Acetaminophen] affects the expression of ABCB7 mRNA] (PMID 17585979)
- [Acetaminophen co-treated with Sodium Chloride] results in increased expression of ABCC1 mRNA (PMID 17934960)
- [Acetaminophen co-treated with Propylene Glycol] results in increased expression of ABCC2 mRNA (PMID 17934960)
- [Acetaminophen co-treated with Sodium Chloride] results in increased expression of ABCC2 mRNA (PMID 17934960)
- [Curcumin co-treated with Acetaminophen] results in increased expression of ABCC2 mRNA (PMID 35243748)
- [Curcumin co-treated with Acetaminophen] results in increased expression of ABCC2 protein (PMID 35243748)
- NFE2L2 gene mutant form inhibits the reaction [[tanshinone co-treated with Acetaminophen] results in increased expression of ABCC2 mRNA] (PMID 35243748)
- NFE2L2 gene mutant form inhibits the reaction [[tanshinone co-treated with Acetaminophen] results in increased expression of ABCC2 protein] (PMID 35243748)
- SLC10A1 protein promotes the reaction [Acetaminophen results in decreased expression of ABCC2 mRNA] (PMID 39947258)
- [tanshinone co-treated with Acetaminophen] results in increased expression of ABCC2 mRNA (PMID 35243748)
- [tanshinone co-treated with Acetaminophen] results in increased expression of ABCC2 protein (PMID 35243748)
- ABCC3 protein affects the reaction [KEAP1 protein affects the glucuronidation of Acetaminophen] (PMID 19246624)
- ABCC3 protein affects the reaction [NFE2L2 protein affects the glucuronidation of Acetaminophen] (PMID 19246624)
- ABCC3 protein affects the susceptibility to Acetaminophen (PMID 16250050)
- ABCC3 protein results in increased export of Acetaminophen metabolite (PMID 19246624)
- [Acetaminophen co-treated with Propylene Glycol] results in increased expression of ABCC3 mRNA (PMID 17934960)
- [Acetaminophen co-treated with Sodium Chloride] results in increased expression of ABCC3 mRNA (PMID 17934960)
- [Clofibrate co-treated with Acetaminophen] affects the expression of ABCC3 mRNA (PMID 17585979)
- NFE2L2 protein affects the reaction [Acetaminophen results in increased expression of ABCC3 mRNA] (PMID 17935745)
- NFE2L2 protein affects the reaction [Acetaminophen results in increased expression of ABCC3 protein] (PMID 17935745)
- PPARA affects the reaction [[Clofibrate co-treated with Acetaminophen] affects the expression of ABCC3 mRNA] (PMID 17585979)
- SLC10A1 protein promotes the reaction [Acetaminophen results in decreased expression of ABCC3 mRNA] (PMID 39947258)
- ABCC4 protein results in decreased susceptibility to Acetaminophen (PMID 18468992)
- [Acetaminophen co-treated with Propylene Glycol] results in increased expression of ABCC4 mRNA (PMID 17934960)
- [Acetaminophen co-treated with Sodium Chloride] results in increased expression of ABCC4 mRNA (PMID 17934960)
- Colchicine inhibits the reaction [Acetaminophen results in increased expression of ABCC4 protein] (PMID 18468992)
- [Curcumin co-treated with Acetaminophen] results in increased expression of ABCC4 mRNA (PMID 35243748)
- [Curcumin co-treated with Acetaminophen] results in increased expression of ABCC4 protein (PMID 35243748)
- NFE2L2 gene mutant form inhibits the reaction [[tanshinone co-treated with Acetaminophen] results in increased expression of ABCC4 mRNA] (PMID 35243748)
- NFE2L2 gene mutant form inhibits the reaction [[tanshinone co-treated with Acetaminophen] results in increased expression of ABCC4 protein] (PMID 35243748)
- NFE2L2 protein affects the reaction [Acetaminophen results in increased expression of ABCC4 mRNA] (PMID 17935745)
- NFE2L2 protein affects the reaction [Acetaminophen results in increased expression of ABCC4 protein] (PMID 17935745)
- Saint John's wort extract inhibits the reaction [Acetaminophen results in decreased expression of ABCC4 protein] (PMID 36073954)
- SLC10A1 protein affects the reaction [Acetaminophen results in increased expression of ABCC4 mRNA] (PMID 39947258)
- [tanshinone co-treated with Acetaminophen] results in increased expression of ABCC4 mRNA (PMID 35243748)
- [tanshinone co-treated with Acetaminophen] results in increased expression of ABCC4 protein (PMID 35243748)
- PANX1 gene mutant form inhibits the reaction [Acetaminophen results in increased expression of ABCD2 mRNA] (PMID 29246445)
- [Clofibrate co-treated with Acetaminophen] affects the expression of ABCD3 mRNA (PMID 17585979)
- PPARA affects the reaction [[Clofibrate co-treated with Acetaminophen] affects the expression of ABCD3 mRNA] (PMID 17585979)
- [Clofibrate co-treated with Acetaminophen] affects the expression of ABCG2 mRNA (PMID 17585979)
- PPARA affects the reaction [[Clofibrate co-treated with Acetaminophen] affects the expression of ABCG2 mRNA] (PMID 17585979)
- [Clofibrate co-treated with Acetaminophen] affects the expression of ABHD14A mRNA (PMID 17585979)
- PPARA affects the reaction [[Clofibrate co-treated with Acetaminophen] affects the expression of ABHD14A mRNA] (PMID 17585979)
- [Clofibrate co-treated with Acetaminophen] affects the expression of ACAA1A mRNA (PMID 17585979)
- PANX1 gene mutant form inhibits the reaction [Acetaminophen results in decreased expression of ACAA1A mRNA] (PMID 29246445)
- PPARA affects the reaction [[Clofibrate co-treated with Acetaminophen] affects the expression of ACAA1A mRNA] (PMID 17585979)
- PANX1 gene mutant form inhibits the reaction [Acetaminophen results in decreased expression of ACAA1B mRNA] (PMID 29246445)
- [Clofibrate co-treated with Acetaminophen] affects the expression of ACAA2 mRNA (PMID 17585979)
- PPARA affects the reaction [[Clofibrate co-treated with Acetaminophen] affects the expression of ACAA2 mRNA] (PMID 17585979)
- [Clofibrate co-treated with Acetaminophen] affects the expression of ACADL mRNA (PMID 17585979)
- PPARA affects the reaction [[Clofibrate co-treated with Acetaminophen] affects the expression of ACADL mRNA] (PMID 17585979)
- [Clofibrate co-treated with Acetaminophen] affects the expression of ACADM mRNA (PMID 17585979)
- PPARA affects the reaction [[Clofibrate co-treated with Acetaminophen] affects the expression of ACADM mRNA] (PMID 17585979)
- [Clofibrate co-treated with Acetaminophen] affects the expression of ACADS mRNA (PMID 17585979)
- PPARA affects the reaction [[Clofibrate co-treated with Acetaminophen] affects the expression of ACADS mRNA] (PMID 17585979)
- [CTH gene mutant form results in increased susceptibility to Acetaminophen] which results in increased expression of ACLY protein (PMID 25499718)
- PANX1 gene mutant form inhibits the reaction [Acetaminophen results in increased expression of ACLY mRNA] (PMID 29246445)
- PANX1 gene mutant form inhibits the reaction [Acetaminophen results in increased expression of ACNAT2 mRNA] (PMID 29246445)
- [Clofibrate co-treated with Acetaminophen] affects the expression of ACO2 mRNA (PMID 17585979)
- PPARA affects the reaction [[Clofibrate co-treated with Acetaminophen] affects the expression of ACO2 mRNA] (PMID 17585979)
- [Clofibrate co-treated with Acetaminophen] affects the expression of ACOT1 mRNA (PMID 17585979)
- PANX1 gene mutant form inhibits the reaction [Acetaminophen results in decreased expression of ACOT1 mRNA] (PMID 29246445)
- PPARA affects the reaction [[Clofibrate co-treated with Acetaminophen] affects the expression of ACOT1 mRNA] (PMID 17585979)
- [Clofibrate co-treated with Acetaminophen] affects the expression of ACOT13 mRNA (PMID 17585979)
- PPARA affects the reaction [[Clofibrate co-treated with Acetaminophen] affects the expression of ACOT13 mRNA] (PMID 17585979)
- [Clofibrate co-treated with Acetaminophen] affects the expression of ACOX1 mRNA (PMID 17585979)
- PPARA affects the reaction [[Clofibrate co-treated with Acetaminophen] affects the expression of ACOX1 mRNA] (PMID 17585979)
- [Clofibrate co-treated with Acetaminophen] affects the expression of ACP1 mRNA (PMID 17585979)
- PPARA affects the reaction [[Clofibrate co-treated with Acetaminophen] affects the expression of ACP1 mRNA] (PMID 17585979)
- PANX1 gene mutant form inhibits the reaction [Acetaminophen results in decreased expression of ACSF2 mRNA] (PMID 29246445)
- [Clofibrate co-treated with Acetaminophen] affects the expression of ACSL1 mRNA (PMID 17585979)
- [CTH gene mutant form results in increased susceptibility to Acetaminophen] which results in decreased expression of ACSL1 protein (PMID 25499718)
- PPARA affects the reaction [[Clofibrate co-treated with Acetaminophen] affects the expression of ACSL1 mRNA] (PMID 17585979)
- [Clofibrate co-treated with Acetaminophen] affects the expression of ACSL5 mRNA (PMID 17585979)
- PPARA affects the reaction [[Clofibrate co-treated with Acetaminophen] affects the expression of ACSL5 mRNA] (PMID 17585979)
- PANX1 gene mutant form inhibits the reaction [Acetaminophen results in decreased expression of ACSS3 mRNA] (PMID 29246445)
- andrographolide inhibits the reaction [Acetaminophen results in increased expression of ACTA2 mRNA] (PMID 29355602)
- andrographolide inhibits the reaction [Acetaminophen results in increased expression of ACTA2 protein] (PMID 29355602)
- EGR1 protein affects the reaction [Acetaminophen results in increased expression of ACTA2 mRNA] (PMID 28286204)
- EGR1 protein affects the reaction [Acetaminophen results in increased expression of ACTA2 protein] (PMID 28286204)
- NFE2L2 gene mutant form inhibits the reaction [andrographolide inhibits the reaction [Acetaminophen results in increased expression of ACTA2 protein]] (PMID 29355602)
- NFE2L2 gene mutant form promotes the reaction [Acetaminophen results in increased expression of ACTA2 mRNA] (PMID 29355602)
- NFE2L2 gene mutant form promotes the reaction [Acetaminophen results in increased expression of ACTA2 protein] (PMID 29355602)
- PANX1 gene mutant form inhibits the reaction [Acetaminophen results in increased expression of ACTA2 mRNA] (PMID 29246445)
- [Clofibrate co-treated with Acetaminophen] affects the expression of ACTC1 mRNA (PMID 17585979)
- PPARA affects the reaction [[Clofibrate co-treated with Acetaminophen] affects the expression of ACTC1 mRNA] (PMID 17585979)
- [Clofibrate co-treated with Acetaminophen] affects the expression of ACTG1 mRNA (PMID 17585979)
- MAP3K5 protein affects the reaction [Acetaminophen results in increased expression of ACTG1 mRNA] (PMID 18700144)
- PPARA affects the reaction [[Clofibrate co-treated with Acetaminophen] affects the expression of ACTG1 mRNA] (PMID 17585979)
- PANX1 gene mutant form inhibits the reaction [Acetaminophen results in increased expression of ACTN1 mRNA] (PMID 29246445)
- [Clofibrate co-treated with Acetaminophen] affects the expression of ACVRL1 mRNA (PMID 17585979)
- PPARA affects the reaction [[Clofibrate co-treated with Acetaminophen] affects the expression of ACVRL1 mRNA] (PMID 17585979)
- [Clofibrate co-treated with Acetaminophen] affects the expression of ADAM15 mRNA (PMID 17585979)
- PPARA affects the reaction [[Clofibrate co-treated with Acetaminophen] affects the expression of ADAM15 mRNA] (PMID 17585979)
- [Clofibrate co-treated with Acetaminophen] affects the expression of ADAM9 mRNA (PMID 17585979)
- PPARA affects the reaction [[Clofibrate co-treated with Acetaminophen] affects the expression of ADAM9 mRNA] (PMID 17585979)
- (4-(((2-(3-fluoro-4-(trifluoromethyl)phenyl)-4-methyl-1,3-thiazol-5-yl)methyl)sulfanyl)-2-methylphenoxy)acetic acid inhibits the reaction [Acetaminophen results in increased expression of ADGRE1 protein] (PMID 39617257)
- [celastrol co-treated with coomassie Brilliant Blue] inhibits the reaction [Acetaminophen results in increased expression of ADGRE1 protein] (PMID 28435131)
- celastrol inhibits the reaction [Acetaminophen results in increased expression of ADGRE1 protein] (PMID 28435131)
- coomassie Brilliant Blue inhibits the reaction [Acetaminophen results in increased expression of ADGRE1 protein] (PMID 28435131)
- MST1R protein affects the reaction [Acetaminophen results in decreased expression of ADGRE1 protein] (PMID 22575169)
- [Clofibrate co-treated with Acetaminophen] affects the expression of ADH1 mRNA (PMID 17585979)
- PPARA affects the reaction [[Clofibrate co-treated with Acetaminophen] affects the expression of ADH1 mRNA] (PMID 17585979)
- [Clofibrate co-treated with Acetaminophen] affects the expression of ADK mRNA (PMID 17585979)
- [CTH gene mutant form results in increased susceptibility to Acetaminophen] which results in decreased expression of ADK protein (PMID 25499718)
- PPARA affects the reaction [[Clofibrate co-treated with Acetaminophen] affects the expression of ADK mRNA] (PMID 17585979)
- [Clofibrate co-treated with Acetaminophen] affects the expression of ADORA1 mRNA (PMID 17585979)
- PPARA affects the reaction [[Clofibrate co-treated with Acetaminophen] affects the expression of ADORA1 mRNA] (PMID 17585979)
- [Clofibrate co-treated with Acetaminophen] affects the expression of ADRA1B mRNA (PMID 17585979)
- PPARA affects the reaction [[Clofibrate co-treated with Acetaminophen] affects the expression of ADRA1B mRNA] (PMID 17585979)
- [Clofibrate co-treated with Acetaminophen] affects the expression of ADRB1 mRNA (PMID 17585979)
- PPARA affects the reaction [[Clofibrate co-treated with Acetaminophen] affects the expression of ADRB1 mRNA] (PMID 17585979)
- [Clofibrate co-treated with Acetaminophen] affects the expression of ADRB2 mRNA (PMID 17585979)
- PPARA affects the reaction [[Clofibrate co-treated with Acetaminophen] affects the expression of ADRB2 mRNA] (PMID 17585979)
- [Clofibrate co-treated with Acetaminophen] affects the expression of ADRB3 mRNA (PMID 17585979)
- PPARA affects the reaction [[Clofibrate co-treated with Acetaminophen] affects the expression of ADRB3 mRNA] (PMID 17585979)
- PANX1 gene mutant form inhibits the reaction [Acetaminophen results in decreased expression of AFMID mRNA] (PMID 29246445)
- PANX1 gene mutant form inhibits the reaction [Acetaminophen results in increased expression of AFP mRNA] (PMID 29246445)
- PANX1 gene mutant form inhibits the reaction [Acetaminophen results in increased expression of AGFG1 mRNA] (PMID 29246445)
- [Clofibrate co-treated with Acetaminophen] affects the expression of AGRN mRNA (PMID 17585979)
- PPARA affects the reaction [[Clofibrate co-treated with Acetaminophen] affects the expression of AGRN mRNA] (PMID 17585979)
- [Clofibrate co-treated with Acetaminophen] affects the expression of AGT mRNA (PMID 17585979)
- PPARA affects the reaction [[Clofibrate co-treated with Acetaminophen] affects the expression of AGT mRNA] (PMID 17585979)
- [Clofibrate co-treated with Acetaminophen] affects the expression of AGXT mRNA (PMID 17585979)
- PANX1 gene mutant form inhibits the reaction [Acetaminophen results in decreased expression of AGXT mRNA] (PMID 29246445)
- PPARA affects the reaction [[Clofibrate co-treated with Acetaminophen] affects the expression of AGXT mRNA] (PMID 17585979)
- [Clofibrate co-treated with Acetaminophen] affects the expression of AHSG mRNA (PMID 17585979)
- PPARA affects the reaction [[Clofibrate co-treated with Acetaminophen] affects the expression of AHSG mRNA] (PMID 17585979)
- Acetaminophen results in increased expression of and affects the localization of AIFM1 protein (PMID 27773698)
- AIFM1 protein affects the susceptibility to Acetaminophen (PMID 21572097)
- BGP 15 inhibits the reaction [Acetaminophen affects the localization of AIFM1 protein] (PMID 19931551)
- Canertinib inhibits the reaction [Acetaminophen results in increased transport of AIFM1 protein] (PMID 28123000)
- Dimethyl Sulfoxide inhibits the reaction [Acetaminophen affects the localization of AIFM1 protein] (PMID 20423716)
- Fomepizole inhibits the reaction [Acetaminophen affects the localization of AIFM1 protein] (PMID 29739258)
- Metformin inhibits the reaction [Acetaminophen affects the localization of AIFM1 protein] (PMID 27562556)
- MitoTEMPO inhibits the reaction [Acetaminophen affects the localization of AIFM1 protein] (PMID 27002509)
- [MLKL gene mutant form results in increased susceptibility to Acetaminophen] which results in increased expression of and affects the localization of AIFM1 protein (PMID 39985503)
- necrostatin-1 inhibits the reaction [Acetaminophen affects the localization of AIFM1 protein] (PMID 24440347)
- [NQO1 gene mutant form results in increased susceptibility to Acetaminophen] which results in increased expression of AIFM1 protein (PMID 25224400)
- PDK4 protein affects the reaction [Acetaminophen results in increased expression of AIFM1 protein] (PMID 31809757)
- pyrazolanthrone inhibits the reaction [Acetaminophen affects the localization of AIFM1 protein] (PMID 20423716)
- SOD2 gene mutant form promotes the reaction [Acetaminophen affects the transport of AIFM1 protein] (PMID 21241727)
- [Clofibrate co-treated with Acetaminophen] affects the expression of AK3 mRNA (PMID 17585979)
- PPARA affects the reaction [[Clofibrate co-treated with Acetaminophen] affects the expression of AK3 mRNA] (PMID 17585979)
- [Clofibrate co-treated with Acetaminophen] affects the expression of AK4 mRNA (PMID 17585979)
- PANX1 gene mutant form inhibits the reaction [Acetaminophen results in increased expression of AK4 mRNA] (PMID 29246445)
- PPARA affects the reaction [[Clofibrate co-treated with Acetaminophen] affects the expression of AK4 mRNA] (PMID 17585979)
- MAP3K5 protein affects the reaction [Acetaminophen results in increased expression of AK5 mRNA] (PMID 18700144)
- [Clofibrate co-treated with Acetaminophen] affects the expression of AKAP12 mRNA (PMID 17585979)
- PPARA affects the reaction [[Clofibrate co-treated with Acetaminophen] affects the expression of AKAP12 mRNA] (PMID 17585979)
- PANX1 gene mutant form inhibits the reaction [Acetaminophen results in increased expression of AKR1C18 mRNA] (PMID 29246445)
- [Clofibrate co-treated with Acetaminophen] affects the expression of AKR1C6 mRNA (PMID 17585979)
- PPARA affects the reaction [[Clofibrate co-treated with Acetaminophen] affects the expression of AKR1C6 mRNA] (PMID 17585979)
- PANX1 gene mutant form inhibits the reaction [Acetaminophen results in decreased expression of AKR1D1 mRNA] (PMID 29246445)
- [Clofibrate co-treated with Acetaminophen] affects the expression of AKR1E1 mRNA (PMID 17585979)
- PPARA affects the reaction [[Clofibrate co-treated with Acetaminophen] affects the expression of AKR1E1 mRNA] (PMID 17585979)
- naringin inhibits the reaction [Acetaminophen results in decreased expression of AKR7A5 protein] (PMID 35166444)
- PRKN gene mutant form affects the reaction [Acetaminophen results in increased phosphorylation of AKT1 protein] (PMID 25752611)
- SB 225002 inhibits the reaction [Acetaminophen results in increased phosphorylation of AKT1 protein] (PMID 34724096)
- [Clofibrate co-treated with Acetaminophen] affects the expression of ALAD mRNA (PMID 17585979)
- PPARA affects the reaction [[Clofibrate co-treated with Acetaminophen] affects the expression of ALAD mRNA] (PMID 17585979)
- [Clofibrate co-treated with Acetaminophen] affects the expression of ALAS1 mRNA (PMID 17585979)
- PPARA affects the reaction [[Clofibrate co-treated with Acetaminophen] affects the expression of ALAS1 mRNA] (PMID 17585979)
- [Clofibrate co-treated with Acetaminophen] affects the expression of ALAS2 mRNA (PMID 17585979)
- PANX1 gene mutant form inhibits the reaction [Acetaminophen results in decreased expression of ALAS2 mRNA] (PMID 29246445)
- PPARA affects the reaction [[Clofibrate co-treated with Acetaminophen] affects the expression of ALAS2 mRNA] (PMID 17585979)
- allicin inhibits the reaction [Acetaminophen results in decreased expression of ALB protein] (PMID 32040233)
- Biflavonoids inhibits the reaction [Acetaminophen results in decreased secretion of ALB protein] (PMID 27161652)
- [CTH gene mutant form results in increased susceptibility to Acetaminophen] which results in increased expression of ALB protein (PMID 25499718)
- Irbesartan inhibits the reaction [Acetaminophen results in increased expression of ALB protein] (PMID 31967706)
- lophirone B inhibits the reaction [Acetaminophen results in decreased secretion of ALB protein] (PMID 29697884)
- lophirone C inhibits the reaction [Acetaminophen results in decreased secretion of ALB protein] (PMID 29697884)
- PANX1 gene mutant form inhibits the reaction [Acetaminophen results in increased expression of ALCAM mRNA] (PMID 29246445)
- [Clofibrate co-treated with Acetaminophen] affects the expression of ALDH1A1 mRNA (PMID 17585979)
- PPARA affects the reaction [[Clofibrate co-treated with Acetaminophen] affects the expression of ALDH1A1 mRNA] (PMID 17585979)
- [Clofibrate co-treated with Acetaminophen] affects the expression of ALDH1A7 mRNA (PMID 17585979)
- PPARA affects the reaction [[Clofibrate co-treated with Acetaminophen] affects the expression of ALDH1A7 mRNA] (PMID 17585979)
- [CTH gene mutant form results in increased susceptibility to Acetaminophen] which results in decreased expression of ALDH1L1 protein (PMID 25499718)
- [Clofibrate co-treated with Acetaminophen] affects the expression of ALDH2 mRNA (PMID 17585979)
- PPARA affects the reaction [[Clofibrate co-treated with Acetaminophen] affects the expression of ALDH2 mRNA] (PMID 17585979)
- [Clofibrate co-treated with Acetaminophen] affects the expression of ALDH3A2 mRNA (PMID 17585979)
- PANX1 gene mutant form promotes the reaction [Acetaminophen results in decreased expression of ALDH3A2 mRNA] (PMID 29246445)
- PPARA affects the reaction [[Clofibrate co-treated with Acetaminophen] affects the expression of ALDH3A2 mRNA] (PMID 17585979)
- [CTH gene mutant form results in increased susceptibility to Acetaminophen] which results in increased expression of ALDH4A1 protein (PMID 25499718)
- [Clofibrate co-treated with Acetaminophen] affects the expression of ALDH9A1 mRNA (PMID 17585979)
- PPARA affects the reaction [[Clofibrate co-treated with Acetaminophen] affects the expression of ALDH9A1 mRNA] (PMID 17585979)
- [Clofibrate co-treated with Acetaminophen] affects the expression of ALG2 mRNA (PMID 17585979)
- PPARA affects the reaction [[Clofibrate co-treated with Acetaminophen] affects the expression of ALG2 mRNA] (PMID 17585979)
- Acetaminophen results in increased expression of and results in increased secretion of ALT protein (PMID 28412881)
- [Clofibrate co-treated with Acetaminophen] affects the expression of AMELX mRNA (PMID 17585979)
- PPARA affects the reaction [[Clofibrate co-treated with Acetaminophen] affects the expression of AMELX mRNA] (PMID 17585979)
- PANX1 gene mutant form inhibits the reaction [Acetaminophen results in increased expression of ANGPTL8 mRNA] (PMID 29246445)
- [Clofibrate co-treated with Acetaminophen] affects the expression of ANK mRNA (PMID 17585979)
- PPARA affects the reaction [[Clofibrate co-treated with Acetaminophen] affects the expression of ANK mRNA] (PMID 17585979)
- [Clofibrate co-treated with Acetaminophen] affects the expression of ANKRD28 mRNA (PMID 17585979)
- PPARA affects the reaction [[Clofibrate co-treated with Acetaminophen] affects the expression of ANKRD28 mRNA] (PMID 17585979)
- [Clofibrate co-treated with Acetaminophen] affects the expression of ANKRD40 mRNA (PMID 17585979)
- PPARA affects the reaction [[Clofibrate co-treated with Acetaminophen] affects the expression of ANKRD40 mRNA] (PMID 17585979)
- PANX1 gene mutant form inhibits the reaction [Acetaminophen results in increased expression of ANXA2 mRNA] (PMID 29246445)
- PANX1 gene mutant form inhibits the reaction [Acetaminophen results in increased expression of ANXA3 mRNA] (PMID 29246445)
- PANX1 gene mutant form inhibits the reaction [Acetaminophen results in increased expression of ANXA4 mRNA] (PMID 29246445)
- [Clofibrate co-treated with Acetaminophen] affects the expression of ANXA5 mRNA (PMID 17585979)
- PANX1 gene mutant form inhibits the reaction [Acetaminophen results in increased expression of ANXA5 mRNA] (PMID 29246445)
- PPARA affects the reaction [[Clofibrate co-treated with Acetaminophen] affects the expression of ANXA5 mRNA] (PMID 17585979)
- PANX1 gene mutant form inhibits the reaction [Acetaminophen results in decreased expression of AOX3 mRNA] (PMID 29246445)
- [Clofibrate co-treated with Acetaminophen] affects the expression of AP1AR mRNA (PMID 17585979)
- PPARA affects the reaction [[Clofibrate co-treated with Acetaminophen] affects the expression of AP1AR mRNA] (PMID 17585979)
- [Clofibrate co-treated with Acetaminophen] affects the expression of AP3S1 mRNA (PMID 17585979)
- PPARA affects the reaction [[Clofibrate co-treated with Acetaminophen] affects the expression of AP3S1 mRNA] (PMID 17585979)
- [Clofibrate co-treated with Acetaminophen] affects the expression of APCS mRNA (PMID 17585979)
- PANX1 gene mutant form inhibits the reaction [Acetaminophen results in increased expression of APCS mRNA] (PMID 29246445)
- PPARA affects the reaction [[Clofibrate co-treated with Acetaminophen] affects the expression of APCS mRNA] (PMID 17585979)
- [Clofibrate co-treated with Acetaminophen] affects the expression of APLNR mRNA (PMID 17585979)
- PPARA affects the reaction [[Clofibrate co-treated with Acetaminophen] affects the expression of APLNR mRNA] (PMID 17585979)
- [CTH gene mutant form results in increased susceptibility to Acetaminophen] which results in increased expression of APOA1 protein (PMID 25499718)
- [Clofibrate co-treated with Acetaminophen] affects the expression of APOA4 mRNA (PMID 17585979)
- PPARA affects the reaction [[Clofibrate co-treated with Acetaminophen] affects the expression of APOA4 mRNA] (PMID 17585979)
- [Clofibrate co-treated with Acetaminophen] affects the expression of APOF mRNA (PMID 17585979)
- PPARA affects the reaction [[Clofibrate co-treated with Acetaminophen] affects the expression of APOF mRNA] (PMID 17585979)
